Curated chemical-gene interactions, Comparative Toxicogenomics Database
Organism: Danio rerio

The compound results in increased expression of protein:
- cyp19a1b (PMID 27245768)

Compound: Gestodene (MeSH C033273)
